an N(4)-{alpha-Neu5Ac-(2->6)-beta-D-Gal-(1->4)-beta-D-GlcNAc-(1->2)-alpha-D-Man-(1->3)-[beta-D-GlcNAc-(1->3)-beta-D-Gal-(1->4)-beta-D-GlcNAc-(1->2)-alpha-D-Man-(1->6)]-beta-D-Man-(1->4)-beta-D-GlcNAc-(1->4)-beta-D-GlcNAc}-L-asparaginyl-[protein] + UDP-alpha-D-galactose = an N(4)-{alpha-Neu5Ac-(2->6)-beta-D-Gal-(1->4)-beta-D-GlcNAc-(1->2)-alpha-D-Man-(1->3)-[beta-D-Gal-(1->4)-beta-D-GlcNAc-(1->3)-beta-D-Gal-(1->4)-beta-D-GlcNAc-(1->2)-alpha-D-Man-(1->6)]-beta-D-Man-(1->4)-beta-D-GlcNAc-(1->4)-beta-D-GlcNAc}-L-asparaginyl-[protein] + UDP + H(+)
Rhea reaction RHEA:82967

Left side:
- an N(4)-{alpha-Neu5Ac-(2->6)-beta-D-Gal-(1->4)-beta-D-GlcNAc-(1->2)-alpha-D-Man-(1->3)-[beta-D-GlcNAc-(1->3)-beta-D-Gal-(1->4)-beta-D-GlcNAc-(1->2)-alpha-D-Man-(1->6)]-beta-D-Man-(1->4)-beta-D-GlcNAc-(1->4)-beta-D-GlcNAc}-L-asparaginyl-[protein]: GENERIC:20025; reactive part an N(4)-{alpha-Neu5Ac-(2->6)-beta-D-Gal-(1->4)-beta-D-GlcNAc-(1->2)-alpha-D-Man-(1->3)-[beta-D-GlcNAc-(1->3)-beta-D-Gal-(1->4)-beta-D-GlcNAc-(1->2)-alpha-D-Man-(1->6)]-beta-D-Man-(1->4)-beta-D-GlcNAc-(1->4)-beta-D-GlcNAc}-L-Asn residue (CHEBI:232683)
- UDP-alpha-D-galactose [UDP-α-D-galactose(2−)]: CHEBI:66914; formula C15H22N2O17P2, charge -2; SMILES O=c1ccn([C@@H]2O[C@H](COP(=O)([O-])OP(=O)([O-])O[C@H]3O[C@H](CO)[C@H](O)[C@H](O)[C@H]3O)[C@@H](O)[C@H]2O)c(=O)[nH]1
Right side:
- an N(4)-{alpha-Neu5Ac-(2->6)-beta-D-Gal-(1->4)-beta-D-GlcNAc-(1->2)-alpha-D-Man-(1->3)-[beta-D-Gal-(1->4)-beta-D-GlcNAc-(1->3)-beta-D-Gal-(1->4)-beta-D-GlcNAc-(1->2)-alpha-D-Man-(1->6)]-beta-D-Man-(1->4)-beta-D-GlcNAc-(1->4)-beta-D-GlcNAc}-L-asparaginyl-[protein]: GENERIC:20031; reactive part an N(4)-{alpha-Neu5Ac-(2->6)-beta-D-Gal-(1->4)-beta-D-GlcNAc-(1->2)-alpha-D-Man-(1->3)-[beta-D-Gal-(1->4)-beta-D-GlcNAc-(1->3)-beta-D-Gal-(1->4)-beta-D-GlcNAc-(1->2)-alpha-D-Man-(1->6)]-beta-D-Man-(1->4)-beta-D-GlcNAc-(1->4)-beta-D-GlcNAc}-L-Asn residue (CHEBI:232685)
- UDP [UDP(3−)]: CHEBI:58223; formula C9H11N2O12P2, charge -3; SMILES O=c1ccn([C@@H]2O[C@H](COP(=O)([O-])OP(=O)([O-])[O-])[C@@H](O)[C@H]2O)c(=O)[nH]1
- H(+) [hydron]: CHEBI:15378; formula H, charge 1; SMILES [H+]
Reaction SMILES (left to right): *N[C@@H](CC(=O)N[C@@H]1O[C@H](CO)[C@@H](O[C@@H]2O[C@H](CO)[C@@H](O[C@@H]3O[C@H](CO[C@H]4O[C@H](CO)[C@@H](O)[C@H](O)[C@@H]4O[C@@H]4O[C@H](CO)[C@@H](O[C@@H]5O[C@H](CO)[C@H](O)[C@H](O[C@@H]6O[C@H](CO)[C@@H](O)[C@H](O)[C@H]6NC(C)=O)[C@H]5O)[C@H](O)[C@H]4NC(C)=O)[C@@H](O)[C@H](O[C@H]4O[C@H](CO)[C@@H](O)[C@H](O)[C@@H]4O[C@@H]4O[C@H](CO)[C@@H](O[C@@H]5O[C@H](CO[C@]6(C(=O)[O-])C[C@H](O)[C@@H](NC(C)=O)[C@]([H])([C@H](O)[C@H](O)CO)O6)[C@H](O)[C@H](O)[C@H]5O)[C@H](O)[C@H]4NC(C)=O)[C@@H]3O)[C@H](O)[C@H]2NC(C)=O)[C@H](O)[C@H]1NC(C)=O)C(*)=O.O=C1C=CN([C@@H]2O[C@H](COP(=O)([O-])OP(=O)([O-])O[C@H]3O[C@H](CO)[C@H](O)[C@H](O)[C@H]3O)[C@@H](O)[C@H]2O)C(=O)N1>>*N[C@@H](CC(=O)N[C@@H]1O[C@H](CO)[C@@H](O[C@@H]2O[C@H](CO)[C@@H](O[C@@H]3O[C@H](CO[C@H]4O[C@H](CO)[C@@H](O)[C@H](O)[C@@H]4O[C@@H]4O[C@H](CO)[C@@H](O[C@@H]5O[C@H](CO)[C@H](O)[C@H](O[C@@H]6O[C@H](CO)[C@@H](O[C@@H]7O[C@H](CO)[C@H](O)[C@H](O)[C@H]7O)[C@H](O)[C@H]6NC(C)=O)[C@H]5O)[C@H](O)[C@H]4NC(C)=O)[C@@H](O)[C@H](O[C@H]4O[C@H](CO)[C@@H](O)[C@H](O)[C@@H]4O[C@@H]4O[C@H](CO)[C@@H](O[C@@H]5O[C@H](CO[C@]6(C(=O)[O-])C[C@H](O)[C@@H](NC(C)=O)[C@]([H])([C@H](O)[C@H](O)CO)O6)[C@H](O)[C@H](O)[C@H]5O)[C@H](O)[C@H]4NC(C)=O)[C@@H]3O)[C@H](O)[C@H]2NC(C)=O)[C@H](O)[C@H]1NC(C)=O)C(*)=O.O=C1C=CN([C@@H]2O[C@H](COP(=O)([O-])OP(=O)([O-])[O-])[C@@H](O)[C@H]2O)C(=O)N1.[H+]
Status: approved, chemically balanced.
Gene Ontology function: GO:0003831 beta-N-acetylglucosaminylglycopeptide beta-1,4-galactosyltransferase activity
Specific form of: an N-acetyl-beta-D-glucosaminyl derivative + UDP-alpha-D-galactose = a beta-D-galactosyl-(1->4)-N-acetyl-beta-D-glucosaminyl derivative + UDP + H(+) (RHEA:22932)

Literature: PMID:38034954
